Organism: Arabidopsis thaliana (Mouse-ear cress)

Member: Isochorismate synthase 1, chloroplastic, gene ICS1 (At1g74710), UniProt Q9S7H8, EC 5.4.4.2
  chorismate = isochorismate [RHEA:18985] PMID:11734859, PMID:17190832
  Cofactors: Mg(2+)
  Location: Plastid, chloroplast
Member: Isochorismate synthase 2, chloroplastic, gene ICS2 (At1g18870), UniProt Q9M9V6, EC 5.4.4.2
  chorismate = isochorismate [RHEA:18985] PMID:18451262
  Cofactors: Mg(2+)
  Location: Plastid, chloroplast

Pathway: salicylate biosynthesis (siderophore biosynthesis) in Arabidopsis thaliana (Mouse-ear cress).
